EC 1.1.1.291: 2-hydroxymethylglutarate dehydrogenase

Class: Oxidoreductases (EC 1.-.-.-) > Acting on the CH-OH group of donors (EC 1.1.-.-) > With NAD(+) or NADP(+) as acceptor (EC 1.1.1.-)
Reaction catalysed:
- (S)-2-hydroxymethylglutarate + NAD(+) = 2-formylglutarate + NADH + H(+)
Rhea reactions: (S)-2-hydroxymethylglutarate + NAD(+) = 2-formylglutarate + NADH + H(+) (RHEA:15505)
Comments:
- NADP(+) cannot replace NAD(+).
- Forms part of the nicotinate-fermentation catabolism pathway in Eubacterium barkeri.
- Other enzymes involved in this pathway are EC 1.17.1.5, EC 1.3.7.1, EC 3.5.2.18, EC 5.4.99.4, EC 5.3.3.6, EC 4.2.1.85 and EC 4.1.3.32.
Pathways recorded on its proteins:
- Cofactor degradation; nicotinate degradation; propanoate and pyruvate from 6-hydroxynicotinate (1)

Swiss-Prot proteins (1 in 1 organisms):
- Eubacterium barkeri (Clostridium barkeri): Hgd (Q0QLF5)
